# Transcriptional regulatory protein CpxR (cpxR, b3912, UniProt P0AE88)

Organism: Escherichia coli K-12 MG1655
General function: transcription, DNA-templated
Specific function: Member of the two-component regulatory system CpxA/CpxR. This system combats a variety of extracytoplasmic protein-mediated toxicities. It performs this function by increasing the synthesis of the periplasmic protease, DegP as well as that of CpxP protein. Other downstream effectors may include SrkA (PubMed:23416055).

## Pathways
Cationic antimicrobial peptide (CAMP) resistance (eco01503)

## Gene Ontology
Function: cytoplasm; DNA binding; negative regulation of transcription, DNA-templated; phosphorelay signal transduction system; positive regulation of transcription, DNA-templated; sequence-specific DNA binding transcription factor activity; transcription, DNA-templated